Alkylphosphonates (cpd28695) in ModelSEED biochemistry

Synonyms: alkanephosphonate; alkylphosphonate; an alkylphosphate; an alkylphosphonate

MetaCyc Alkylphosphonates

Formed in:
- H2O [inside] + ATP [inside] + Alkylphosphonates [outside] => ADP [inside] + Phosphate [inside] + H+ [inside] + Alkylphosphonates [inside] (rxn27633, EC 3.6.3.28)